Amino acid metabolic pathways targeted in cancer therapy
Targeting amino acid metabolism in cancer growth and anti-tumor immune response. Elitsa Ananieva. World J Biol Chem. 2015 Nov 26;6(4):281-289. PMC4657121, Figure 1

Schematic representation of amino acid metabolic pathways targeted in cancer therapy. The amino acid metabolism of Arg, Trp, Ser, Gly, Gln, Glu, and BCAAs interconnects with major catabolic and biosynthetic pathways shown in gray. Arg is an important precursor for creatine, urea, and agmatine synthesis while Trp is important for kynurenine and serotonin biosynthesis; Ser and Gly are major sources of methyl groups during purine and thymidylate biosynthesis; Leu is a known activator of complex 1 of mTOR pathway and Gln/Glu provide intermediates for the TCA cycle and restore glutathione to its reduced form. Metabolic enzymes catalyzing important steps in the metabolism of these amino acids are involved in clinical and/or preclinical cancer studies and are denoted in red. 5-HTP: 5-hydroxytrytophan; 3-PG: 3-phosphoglycerate; 3-PHP: 3-phosphohydroxy pyruvate; THF: Tetrahydrofolate; meTHF: Methyltetrahydrofolate; OAA: Oxaloacetate; α-KG: α-ketoglutarate; α-KIC: α-ketoisocaproate; Trp: Tryptophan; Arg: Arginine; Gln: Glutamine; Glu: Glutamate; BCAAs: Branched chain amino acids; Ser: Serine; Gly: Glycine; mTORC1: Complex 1 of the mammalian target of rapamycin; IDO: Indoleamine-2,3-dioxygenase; TDO: Tryptophan-2,3-dioxygenase; TPH1: Tryptophan hydroxylase-1; BCATc: Cytosolic branched chain aminotransferase; ASS1: Argininosuccinate synthetase 1; ASL: Argininosuccinate lyase; GLS2: Glutaminase 2; PHGDH: Phosphoglycerate dehydrogenase; SHMT1: Serine hydroxymethyl transferase 1.

Text mining of the figure suggests these Homo sapiens genes: SHMT1, TPH1, PHGDH, ASL, ASS1, BCAT1, GLS2
